Reaction catalysed:
- 3-methylbutanoyl-CoA + 3 malonyl-CoA + 3 H(+) = phlorisovalerophenone + 3 CO2 + 4 CoA
- 2-methylpropanoyl-CoA + 3 malonyl-CoA + 3 H(+) = phlorisobutanophenone + 3 CO2 + 4 CoA
Rhea reactions: (E)-4-coumaroyl-CoA + 3 malonyl-CoA + 3 H(+) = 2',4,4',6'-tetrahydroxychalcone + 3 CO2 + 4 CoA (RHEA:11128); 3-methylbutanoyl-CoA + 3 malonyl-CoA + 3 H(+) = phlorisovalerophenone + 3 CO2 + 4 CoA (RHEA:23572); 2-methylpropanoyl-CoA + 3 malonyl-CoA + 3 H(+) = phlorisobutanophenone + 3 CO2 + 4 CoA (RHEA:67000)
Pathways recorded on its proteins:
- Secondary metabolite biosynthesis; flavonoid biosynthesis (1)
- Secondary metabolite biosynthesis (1)

Swiss-Prot proteins (3 in 2 organisms):
- Humulus lupulus (European hop): chs_H1 (Q9FEY5), VPS (O80400)
- Psilotum nudum (Whisk fern) (Lycopodium nudum): VPS (Q9SLX9)

This is EC 2.3.1.156, phloroisovalerophenone synthase.
Other names: 3-methyl-1-(trihydroxyphenyl)butan-1-one synthase; acylphloroglucinol synthase; valerophenone synthase
Class: Transferases (EC 2.-.-.-) > Acyltransferases (EC 2.3.-.-) > Transferring groups other than amino-acyl groups (EC 2.3.1.-)
Comments:
- Closely related to EC 2.3.1.74.
- Also acts on isobutyryl-CoA as substrate to give phlorisobutyrophenone.
- The products are intermediates in the biosynthesis of the bitter acids in hops (Humulus lupulus) and glucosides in strawberry (Fragaria X ananassa).
- It is also able to generate naringenin chalcone from 4-coumaroyl-CoA.
